Caption: Molecular model of the B. abortus General Stress Response (GSR) regulatory system. CHASE is the predicted sensor domain (Zhulin et al., 2003) contained at the amino terminus of Bab1_1673.
Paper: The Brucella abortus virulence regulator, LovhK, is a sensor kinase in the general stress response signaling pathway. Hye-Sook Kim, et al. Mol Microbiol. ;94(4):913-925. PMC4227936, F6
Pathway figure: Molecular model of the B
